A human disease entry

## Genes
  (TCS1) TCOF1 (treacle ribosome biogenesis factor 1)
  (TCS2) POLR1D (RNA polymerase I and III subunit C)
  (TCS3) POLR1C (RNA polymerase I and III subunit D)
  (TCS4) POLR1B (RNA polymerase I subunit B)

## Pathways
  Ribosome biogenesis in eukaryotes (hsa03008)
  RNA polymerase (hsa03020)

Name of this disease: Treacher Collins syndrome
KEGG disease H00610
Category: Ribosomopathy

Treacher Collins syndrome (TCS) is a rare congenital birth disorder characterized by severe craniofacial defects. Autosomal dominant TCS1 and TCS2 are caused by mutations in the TCOF1 and POLR1D genes, respectively. Autosomal recessive TCS3 is caused by mutations in the POLR1C gene. The majority of TCS cases are caused by a mutation in TCOF1 gene which encodes a putative nucleolar phosphoprotein known as treacle. It has suggested that treacle is involved in the production of ribosomal RNA within cells. POLR1C and POLR1D encode subunits present in RNA polymerase I and III. Both of these polymerases are involved in ribosomal RNA transcription.

## Classification
  Human diseases in ICD-11 classification > 20 Developmental anomalies > Multiple developmental anomalies or syndromes > LD2F  Syndromes with multiple structural anomalies, without predominant body system involvement

## Cross-references
  ICD-11: LD2F.16
  MeSH: D008342
  OMIM: 154500 613717 248390 618939

## References
  Freed EF et al. When ribosomes go bad: diseases of ribosome biogenesis. Mol Biosyst 6:481-93 (2010) doi:10.1039/b919670f
  Sakai D and Trainor PA. Treacher Collins syndrome: unmasking the role of Tcof1/treacle. Int J Biochem Cell Biol 41:1229-32 (2009) doi:10.1016/j.biocel.2008.10.026
  Gonzales B et al. The Treacher Collins syndrome (TCOF1) gene product is involved in pre-rRNA methylation. Hum Mol Genet 14:2035-43 (2005) doi:10.1093/hmg/ddi208
  Dauwerse JG et al. Mutations in genes encoding subunits of RNA polymerases I and III cause Treacher Collins syndrome. Nat Genet 43:20-2 (2011) doi:10.1038/ng.724
  Sanchez E et al. POLR1B and neural crest cell anomalies in Treacher Collins syndrome type 4. Genet Med 22:547-556 (2020) doi:10.1038/s41436-019-0669-9
